anhydrosclerotinin B biosynthetic gene cluster (FunBGCs FBGC00711)

Organism: Aspergillus novofumigatus IBT 16806
Core enzymes: NR-PKS

Genes, in cluster order
- asbPKS (P174DRAFT_509493; XP_024688196.1; 2150 aa, -): polyketide synthase AsbPKS
- asbTE (P174DRAFT_360969; XP_024688197.1; 268 aa, -): thioesterase AsbTE

References: PMID 38644685, doi:10.1002/smtd.202400107